Organism: Homo sapiens
Source: miRTarBase
Content: experimentally tested microRNA to target interactions; genes are those of the organism named

Repressed targets with strong evidence (9):
- ACTA2-AS1 (ACTA2 antisense RNA 1): Luciferase reporter assay, qRT-PCR (site TTGGAAAAGAACTGAAGGCATA); PMID 34093945
- CXCL2 (C-X-C motif chemokine ligand 2): Luciferase reporter assay (site UUAUGUCUUUCUUGUAAGGCAUA); Luciferase reporter assay, qRT-PCR; Luciferase reporter assay, qRT-PCR (site UUAUGUCUUUCUUGUAAGGCAUA); PMID 26807173, 32308429, 34093945
- FASN (fatty acid synthase): qRT-PCR, Western blot; Luciferase reporter assay, Immunoprecipitaion (IP) (site CUGGGCCCCUGCACAGGCACACAGGGCCCGG); PMID 25983556, 35499057
- NKD1 (NKD inhibitor of Wnt signaling pathway 1): Luciferase reporter assay, qRT-PCR, Western blot; PMID 28356225
- RUNX3 (RUNX family transcription factor 3): Luciferase reporter assay, qRT-PCR, Western blot (site 5'taGGTCCTAGCAGAAGGCATt3', 5'taGGTCCTAGCAGCCTTACGt3'); Flow, qRT-PCR, Other, Luciferase reporter assay, Western blot; PMID 26515139, 20026422
- STAT3 (signal transducer and activator of transcription 3): Luciferase reporter assay, Western blotting, qRT-PCR (site UGCCAGGAUGUGAGUUCCGUAC); PMID 33209030
- SYK (spleen associated tyrosine kinase): qRT-PCR, Western blot; PMID 25983556
- TERT (telomerase reverse transcriptase): Luciferase reporter assay, qRT-PCR (site GGGGGAGGUGCUGUGGGAGU, GGUAGGGGAUAGACAGUGGGAGC); PMID 28291810
- TRAPPC2B (trafficking protein particle complex subunit 2B): Luciferase reporter assay, Other; PMID 18835392

Weak evidence from CLASH, PMID 23622248 (3):
- CPNE1 (copine 1)
- ETFBKMT (electron transfer flavoprotein subunit beta lysine methyltransferase)
- ZFHX3 (zinc finger homeobox 3)

Weak evidence from HITS-CLIP, PMID 19536157 (7):
ACADSB BEST3 PIGG RAB3C TENM4 UCHL3 VTI1A

Weak evidence from HITS-CLIP, PMID 23313552 (3):
CD55 SPIN4 TRIOBP

Weak evidence from HITS-CLIP, PMID 23824327 (13):
- FAM234B (family with sequence similarity 234 member B)
- GJD3 (gap junction protein delta 3)
- GSTO2 (glutathione S-transferase omega 2)
- HSPA14 (heat shock protein family A (Hsp70) member 14)
- KLRD1 (killer cell lectin like receptor D1)
- MRNIP (MRN complex interacting protein)
- RCAN3 (regulator of calcineurin 3)
- RNF41 (ring finger protein 41)
- SPINT3 (serine peptidase inhibitor, Kunitz type 3)
- STXBP2 (syntaxin binding protein 2)
- TBC1D22A (TBC1 domain family member 22A)
- THSD7A (thrombospondin type 1 domain containing 7A)
- ZNF417 (zinc finger protein 417)

Weak evidence from HITS-CLIP, PMID 27418678 (1):
- LRRC40 (leucine rich repeat containing 40)

Weak evidence from PAR-CLIP, PMID 20371350 (4):
- IGFBP5 (insulin like growth factor binding protein 5)
- UBE3C (ubiquitin protein ligase E3C)
- ZNF662 (zinc finger protein 662)
- TTC33 (tetratricopeptide repeat domain 33)

Weak evidence from PAR-CLIP, PMID 21572407 (3):
- C18orf32 (chromosome 18 open reading frame 32)
- MAN2A1 (mannosidase alpha class 2A member 1)
- TMEM192 (transmembrane protein 192)

Weak evidence from PAR-CLIP, PMID 22012620 (5):
CCR2, CCSER2, EEIG2, IYD, TAB1

Weak evidence from PAR-CLIP, PMID 22291592 (2):
DENND1B, EPGN

Weak evidence from PAR-CLIP, PMID 23446348 (4):
MON1B NOM1 NPFFR1 VHL

Weak evidence from PAR-CLIP, PMID 23592263 (6):
- CASP16P (caspase 16, pseudogene)
- LRPPRC (leucine rich pentatricopeptide repeat containing)
- NCBP2 (nuclear cap binding protein subunit 2)
- POLR2D (RNA polymerase II subunit D)
- RBPJ (recombination signal binding protein for immunoglobulin kappa J region)
- YARS1 (tyrosyl-tRNA synthetase 1)

Weak evidence from PAR-CLIP, PMID 26701625 (3):
EPC1, RHBDD1, SLC71A2

Weak evidence from PAR-CLIP, PMID 27292025 (3):
GCFC2 LSM4 MDH2

microRNA: hsa-miR-532-5p
